β-N-acetylhexosaminidase (Beta-hexosaminidase, nagZ, UniProt B7UYS5)

Organism: Pseudomonas aeruginosa LESB58
EC: 3.2.1.52

Function:
Plays a role in peptidoglycan recycling by cleaving the terminal beta-1,4-linked N-acetylglucosamine (GlcNAc) from peptide-linked peptidoglycan fragments, giving rise to free GlcNAc, anhydro-N-acetylmuramic acid and anhydro-N-acetylmuramic acid-linked peptides.

Reactions catalysed:
N-acetyl-β-D-glucosamine(anhydrous)-N-acetylmuramate + Water => N-Acetyl-D-glucosamine + 1,6-anhydro-N-acetyl-β-muramate